Pathway figure: Proposed model for CaWRKY70 mediated suppression of innate immune signaling in chickpea under Foc1 stress
Paper: Inhibition of multiple defense responsive pathways by CaWRKY70 transcription factor promotes susceptibility in chickpea under Fusarium oxysporum stress condition. Joydeep Chakraborty, et al. BMC Plant Biol. 2020;20:319. PMC7336453, Fig. 9
Text mining of the figure suggests these Homo sapiens genes: NPR1, TMEM37

Caption: Proposed model for CaWRKY70 mediated suppression of innate immune signaling in chickpea under Foc1 stress. Model depicting negative regulatory role of CaWRKY70 on ROS signaling, MPK-WRKY pathway, SA signaling and RPP2 mediated cell death
